Relations of Homo sapiens HMGB3P24 in Comparative Toxicogenomics Database, through Pathway Commons

HMGB3P24 is affected by butanal [PMID 26079696]; pentanal [PMID 26079696]; silicon dioxide [PMID 25895662]; sodium arsenite [PMID 34032870]; temozolomide [PMID 31758290].